ELOVL5, ELOVL fatty acid elongase 5 (Homo sapiens)
==================================================

Lipid-related gene in the LIPID MAPS Proteome Database (LMP006629). Gene ID 60481. UniProt Q9NYP7.

Synonyms: HELO1; SCA38; dJ483K16.1
Map Location: 6p21.1-p12.1
EC Number: 2.3.1.199
Summary: This gene belongs to the ELO family. It is highly expressed in the adrenal gland and testis, and encodes a multi-pass membrane protein that is localized in the endoplasmic reticulum. This protein is involved in the elongation of long-chain polyunsaturated fatty acids. Mutations in this gene have been associated with spinocerebellar ataxia-38 (SCA38). Alternatively spliced transcript variants have been found for this gene. [provided by RefSeq, Sep 2014]
Catalytic Activity: A very-long-chain acyl-CoA + malonyl-CoA = CoA + a very-long-chain 3-oxoacyl-CoA + CO(2).
Function: Condensing enzyme that catalyzes the synthesis of monounsaturated and of polyunsaturated very long chain fatty acids Acts specifically toward polyunsaturated acyl-CoA with the higher activity toward C18:3(n-6) acyl-CoA. {ECO
Pathway: Lipid metabolism; polyunsaturated fatty acid biosynthesis.
Similarity: Belongs to the ELO family.
Subcellular Location: Endoplasmic reticulum membrane ; Multi-pass membrane protein .
Tissue Specificity: Ubiquitous. Highly expressed in the adrenal gland and testis. Weakly expressed in prostate, lung and brain.
Reactome pathways: alpha-linolenic acid (ALA) metabolism; Linoleic acid (LA) metabolism; Synthesis of very long-chain fatty acyl-CoAs
GO function: fatty acid elongase activity (IDA)
GO process: alpha-linolenic acid metabolic process (TAS); cellular lipid metabolic process (TAS); fatty acid elongation, monounsaturated fatty acid (IDA); fatty acid elongation, polyunsaturated fatty acid (IDA); linoleic acid metabolic process (TAS); long-chain fatty-acyl-CoA biosynthetic process (TAS); small molecule metabolic process (TAS); triglyceride biosynthetic process (TAS); unsaturated fatty acid biosynthetic process (IEA); unsaturated fatty acid metabolic process (TAS); very long-chain fatty acid biosynthetic process (IDA)
GO component: endoplasmic reticulum (IDA); endoplasmic reticulum membrane (TAS); integral component of membrane (IEA); membrane (IDA)
Domains: ELO family